Class: enzyme

Members:
phosphatidylinositol 4-kinase alpha: PI4KA (phosphatidylinositol 4-kinase alpha)
phosphatidylinositol 4-kinase beta: PI4KB (phosphatidylinositol 4-kinase beta)
phosphatidylinositol 4-kinase type 2 alpha: PI4K2A (phosphatidylinositol 4-kinase type 2 alpha)
phosphatidylinositol 4-kinase type 2 beta: PI4K2B (phosphatidylinositol 4-kinase type 2 beta)
phosphatidylinositol-4-phosphate 3-kinase catalytic subunit type 2 alpha: PIK3C2A (phosphatidylinositol-4-phosphate 3-kinase catalytic subunit type 2 alpha)
phosphatidylinositol-4-phosphate 3-kinase catalytic subunit type 2 beta: PIK3C2B (phosphatidylinositol-4-phosphate 3-kinase catalytic subunit type 2 beta)
phosphatidylinositol-4-phosphate 3-kinase catalytic subunit type 2 gamma: PIK3C2G (phosphatidylinositol-4-phosphate 3-kinase catalytic subunit type 2 gamma)
phosphatidylinositol 3-kinase catalytic subunit type 3: PIK3C3 (phosphatidylinositol 3-kinase catalytic subunit type 3)
phosphatidylinositol-4,5-bisphosphate 3-kinase catalytic subunit alpha: PIK3CA (phosphatidylinositol-4,5-bisphosphate 3-kinase catalytic subunit alpha)
phosphatidylinositol-4,5-bisphosphate 3-kinase catalytic subunit beta: PIK3CB (phosphatidylinositol-4,5-bisphosphate 3-kinase catalytic subunit beta)
phosphatidylinositol-4,5-bisphosphate 3-kinase catalytic subunit gamma: PIK3CG (phosphatidylinositol-4,5-bisphosphate 3-kinase catalytic subunit gamma)
phosphatidylinositol-4,5-bisphosphate 3-kinase catalytic subunit delta: PIK3CD (phosphatidylinositol-4,5-bisphosphate 3-kinase catalytic subunit delta)
phosphoinositide-3-kinase regulatory subunit 1: PIK3R1 (phosphoinositide-3-kinase regulatory subunit 1)
phosphoinositide-3-kinase regulatory subunit 2: PIK3R2 (phosphoinositide-3-kinase regulatory subunit 2)
phosphoinositide-3-kinase regulatory subunit 3: PIK3R3 (phosphoinositide-3-kinase regulatory subunit 3)
phosphoinositide-3-kinase regulatory subunit 4: PIK3R4 (phosphoinositide-3-kinase regulatory subunit 4)
phosphoinositide-3-kinase regulatory subunit 5: PIK3R5 (phosphoinositide-3-kinase regulatory subunit 5)
phosphoinositide-3-kinase regulatory subunit 6: PIK3R6 (phosphoinositide-3-kinase regulatory subunit 6)

Target family: Phosphatidylinositol kinases